# PRPS2
Type: protein
Organism: Homo sapiens
Identifier: P11908
Protein name: Ribose-phosphate pyrophosphokinase 2

Curated causal relations that act on it:
1. TBK1 (Serine/threonine-protein kinase TBK1) up-regulates the activity of PRPS2 by phosphorylation at Thr228 (DMADTCGtICHAADK).
  Evidence (PMID 34343500; in vitro): Here, we show that ionizing radiation results in TBK1-mediated phosphorylation of phosphoribosyl pyrophosphate synthetase (PRPS)1/2 at T228, thereby enhancing PRPS1/2 catalytic activity and promoting deoxyribonucleotide synthesis.
2. MYC (Myc proto-oncogene protein) increases the expression of PRPS2 by transcriptional regulation.
  Evidence (PMID 18677108; Homo sapiens): Analysis of in vivo C-MYC interactions with TS, IMPDH2 and PRPS2 genes confirmed that they are direct C-MYC targets. C-MYC depletion did not significantly affect levels of E2F1 protein reported to regulate expression of many S-phase specific genes, but resulted in the repression of several genes encoding enzymes rate-limiting for dNTP metabolism. These included thymidylate synthase (TS), inosine monophosphate dehydrogenase 2 (IMPDH2) and phosphoribosyl pyrophosphate synthetase 2 (PRPS2). C-MYC depletion also resulted in reduction in the amounts of deoxyribonucleoside triphosphates (dNTPs) and inhibition of proliferation.
3. AMPK (complex: PRKAB2, PRKAG1, PRKAA2, PRKAA1, PRKAG3, PRKAG2, PRKAB1) down-regulates the activity of PRPS2 by phosphorylation at Ser180 (GGAKRVTsIADRLNV).
  Evidence (PMID 29074724; Homo sapiens, LK-87 cell): We demonstrate here that glucose deprivation or hypoxia results in the AMPK-mediated phosphorylation of phosphoribosyl pyrophosphate synthetase 1 (PRPS1) S180 and PRPS2 S183, leading to conversion of PRPS hexamers to monomers and thereby inhibiting PRPS1/2 activity, nucleotide synthesis, and nicotinamide adenine dinucleotide (NAD) production.
4. LATS1 (Serine/threonine-protein kinase LATS1) destabilizes PRPS2 by phosphorylation at Thr285 (EDKMKHCtKIQVIDI).
  Evidence (PMID 34465890; in vitro): Recruitment of TRAF2 to PRPS1/2 requires phosphorylation of PRPS1 S285 or PRPS2 T285, which is mediated by low stiffness-activated large tumor suppressor (LATS)1/2 kinases.LATS1/2-dependent S/T285 phosphorylation is required for PRPS1/2 ubiquitination and degradation at low stiffness.
5. LATS2 (Serine/threonine-protein kinase LATS2) destabilizes PRPS2 by phosphorylation at Thr285 (EDKMKHCtKIQVIDI).
  Evidence (PMID 34465890; in vitro): Recruitment of TRAF2 to PRPS1/2 requires phosphorylation of PRPS1 S285 or PRPS2 T285, which is mediated by low stiffness-activated large tumor suppressor (LATS)1/2 kinases.LATS1/2-dependent S/T285 phosphorylation is required for PRPS1/2 ubiquitination and degradation at low stiffness.
6. PRKAA1 (5'-AMP-activated protein kinase catalytic subunit alpha-1) down-regulates the activity of PRPS2 by phosphorylation at Ser180 (GGAKRVTsIADRLNV).
  Evidence (PMID 29074724; Homo sapiens, LK-87 cell): We demonstrate here that glucose deprivation or hypoxia results in the AMPK-mediated phosphorylation of phosphoribosyl pyrophosphate synthetase 1 (PRPS1) S180 and PRPS2 S183, leading to conversion of PRPS hexamers to monomers and thereby inhibiting PRPS1/2 activity, nucleotide synthesis, and nicotinamide adenine dinucleotide (NAD) production.